Reaction: UMP (MNXM1104823) + 6-(alpha-D-glucose-1-phospho)-alpha-D-mannosyl derivative (MNXM736162) = UDP-alpha-D-glucose (MNXM1364019) + alpha-D-mannose derivative (MNXM3535)
Not balanced or not checked.
Compounds:
- UMP (MNXM1104823; chebi:57865), C9H11N2O9P, charge -2, SMILES O=C1C=CN([C@@H]2O[C@H](COP(=O)([O-])[O-])[C@@H](O)[C@H]2O)C(=O)N1
- 6-(alpha-D-glucose-1-phospho)-alpha-D-mannosyl derivative (MNXM736162; chebi:138011), C12H21O14P*, charge -1, SMILES [*]O[C@H]1O[C@H](COP(=O)([O-])O[C@H]2O[C@H](CO)[C@@H](O)[C@H](O)[C@H]2O)[C@@H](O)[C@H](O)[C@@H]1O
- UDP-alpha-D-glucose (MNXM1364019; chebi:58885), C15H22N2O17P2, charge -2, SMILES O=C1C=CN([C@@H]2O[C@H](COP(=O)([O-])OP(=O)([O-])O[C@H]3O[C@H](CO)[C@@H](O)[C@H](O)[C@H]3O)[C@@H](O)[C@H]2O)C(=O)N1
- alpha-D-mannose derivative (MNXM3535; chebi:27535), C6H11O6*, charge 0, SMILES [*]O[C@H]1O[C@H](CO)[C@@H](O)[C@H](O)[C@@H]1O

The same reaction in each source database:
- Rhea: alpha-D-mannose derivative + UDP-alpha-D-glucose = 6-(alpha-D-glucose-1-phospho)-alpha-D-mannosyl derivative + UMP + H(+)

Names: UDP-glucose--glycoprotein glucose phosphotransferase
EC numbers: 2.7.8.19 (UDP-glucose--glycoprotein glucose phosphotransferase)
Source identifiers: Rhea 20181
MetaNetX MNXR166076
